Pathway figure: Unraveling ABeta-Mediated Multi-Pathway Calcium Dynamics in Astrocytes: Implications for Alzheimer’s Disease Treatment From Simulations
Paper: Unraveling Aβ-Mediated Multi-Pathway Calcium Dynamics in Astrocytes: Implications for Alzheimer’s Disease Treatment From Simulations. Langzhou Liu, et al. Front Physiol. 2021;12:767892. PMC8581622, F1

Caption: Mechanisms involved in intracellular Ca2+ dysregulation in AD. In this model, JVGCC and Jin are Ca2+ influxes from the extracellular space. The two separate mechanisms involved in the process of Ca2+ release from the ER via IP3Rs and RyRs are JCICR and JRyR, respectively. JSERCA represents the SERCA pump of the ER refilling the ER by pumping Ca2+ back from the cytosol. Jleak is the leakage Ca2+ flux from the ER into the cytosol. Jout is Ca2+ efflux by Ca2+-ATPase pump. Red lines represent the functional pathway of Aβ, and green lines represent the inhibitory effects of drugs.
